MNXR131422: peptide deformylase

Reaction: trifluoroacetate + Met-Leu-p-nitroanilide = N-Trifluoroacetyl-Met-Leu-p-nitroanilide + H2O
Not balanced or not checked.
Compounds:
- trifluoroacetate (MNXM161892; chebi:27110), C2F3O2, charge -1, SMILES O=C([O-])C(F)(F)F
- Met-Leu-p-nitroanilide (MNXM163429; sabiorkM:27527)
- N-Trifluoroacetyl-Met-Leu-p-nitroanilide (MNXM168614; sabiorkM:27864)
- H2O (WATER; mnx:WATER), H2O, charge 0, SMILES [H]O[H]
EC numbers: 3.5.1.88 (peptide deformylase)

The same reaction in each source database:
- SABIO-RK 12649: H2O + N-Trifluoroacetyl-Met-Leu-p-nitroanilide = Met-Leu-p-nitroanilide + Trifluoroacetate
